RHEA:27742: purine-nucleoside phosphorylase

Enzyme classification: EC 2.4.2.1, purine-nucleoside phosphorylase
Equation: 2'-deoxyadenosine + phosphate = 2-deoxy-alpha-D-ribose 1-phosphate + adenine
Left side:
- 2'-deoxyadenosine: CHEBI:17256; formula C10H13N5O3, charge 0; SMILES Nc1ncnc2c1ncn2[C@H]1C[C@H](O)[C@@H](CO)O1
- phosphate [hydrogenphosphate]: CHEBI:43474; formula HO4P, charge -2; SMILES O=P([O-])([O-])O
Right side:
- 2-deoxy-alpha-D-ribose 1-phosphate [2-deoxy-α-D-ribose 1-phosphate(2−)]: CHEBI:57259; formula C5H9O7P, charge -2; SMILES O=P([O-])([O-])O[C@@H]1C[C@H](O)[C@@H](CO)O1
- adenine: CHEBI:16708; formula C5H5N5, charge 0; SMILES Nc1ncnc2[nH]cnc12
Reaction SMILES (left to right): NC1=C2N=CN([C@H]3C[C@H](O)[C@@H](CO)O3)C2=NC=N1.O=P([O-])([O-])O>>O=P([O-])([O-])O[C@@H]1C[C@H](O)[C@@H](CO)O1.NC1=C2N=CNC2=NC=N1
Status: approved, chemically balanced.
Cross-references: EcoCyc DEOXYADENPHOSPHOR-RXN; MetaCyc DEOXYADENPHOSPHOR-RXN; KEGG R02557
Specific form of: a purine 2'-deoxy-D-ribonucleoside + phosphate = a purine nucleobase + 2-deoxy-alpha-D-ribose 1-phosphate (RHEA:36431)

Enzymes curated in Swiss-Prot (2 proteins, 2 organisms):
- Escherichia coli (strain K12): deoD, Purine nucleoside phosphorylase DeoD-type (P0ABP8; experimental; PMID:235429)
- Salmonella typhimurium (strain LT2 / SGSC1412 / ATCC 700720): deoD, Purine nucleoside phosphorylase DeoD-type (Q8ZJV7; experimental; PMID:235429)

Literature: PMID:21672603
